Relations of Homo sapiens PRKAR2B in INOH, through Pathway Commons
The pairs below are inferred automatically from reactions and complexes. Any citations are for those, not for the pair itself. Where INOH names a whole class, such as kinases, every member is listed, tested or not.

PRKAR2B changes the state of AKT1 [PMID 13678960, 15996891, 16303314]; AKT2 [PMID 13678960, 15996891, 16303314]; AKT3 [PMID 13678960, 15996891, 16303314].
PRKAR2B controls phosphorylation of AKT1 [PMID 15996891, 16303314]; AKT2 [PMID 15996891, 16303314]; AKT3 [PMID 15996891, 16303314].